Organism: Homo sapiens
Source: CollecTRI2
Regulator class: other regulator or complex
Content: signed links from curated resources and from text mining of abstracts (ExTRI2); counts in brackets are statements of an increase or a decrease

Targets with no sign in the literature, given a positive sign by the database's default rules (1):
- BCL2 (BCL2 apoptosis regulator): IntAct; PMID 18191642

Regulator: IER3 (immediate early response 3)
